MNXR162658: Transport of SerLysHis, Extracellular

Reaction: PMF (MNXM01) [side 1] + Seryl-Lysyl-Histidine (MNXM744881) [side 1] = PMF (MNXM01) [side 2] + Seryl-Lysyl-Histidine (MNXM744881) [side 2]
Mass and charge balanced. Transport between compartments.

The same reaction in each source database:
- BiGG SERLYSHISt (Transport of SerLysHis, Extracellular): H+ [cytosol] + Seryl-Lysyl-Histidine [cytosol] = H+ [extracellular] + Seryl-Lysyl-Histidine [extracellular]
- VMH SERLYSHISt: h [extracellular] + Seryl-Lysyl-Histidine [extracellular] => h [cytosol] + Seryl-Lysyl-Histidine [cytosol]
